The emerging role of serotonin (5-hydroxytryptamine) in the skeleton and its mediation of the skeletal effects of low-density lipoprotein receptor-related protein 5 (LRP5).
The emerging role of serotonin (5-hydroxytryptamine) in the skeleton and its mediation of the skeletal effects of low-density lipoprotein receptor-related protein 5 (LRP5). Stuart J. Warden, et al. Bone. ;46(1):4. PMC2818040, F5

Unanswered questions regarding the low-density lipoprotein receptor-related protein 5 (LRP5)—5-hydroxytryptamine (5-HT)—osteoblast pathway.1) What is the ligand for LRP5 within enterochromaffin cells?2) What is the molecular pathway between LRP5 and tryptophan hydroxylase 1 (Tph1) within enterochromaffin cells?3) Does LRP5-mediated 5-HT synthesis by enterochromaffin cells have any local effects on the gastrointestinal (GI) tract?4) How are LRP5-mediated changes in circulating 5-HT levels transported to bone cells (i.e. is it sequestered in platelets or free within the plasma)?5) What effect does LRP5-mediated changes in circulating 5-HT levels have on other peripheral 5-HT sensitive systems, including heart valves and the pulmonary circulation?6) Does activation of the 5-HT1B receptor completely explain the skeletal effects of 5-HT or are other 5-HT receptors involved depending on the prevailing conditions?7) Does 5-HT solely influence osteoblast proliferation or does it also influence differentiation depending on the prevailing conditions?8) Are there direct skeletal effects of LRP5 under alternative conditions (i.e. at different stages within the osteoblastic lineage or during mechanical loading)?9) What is the role of the osteoblastic 5-HT transporter (5-HTT) in regulating the skeletal effects of gut-derived 5-HT?10) Does the LRP5-mediated change in circulating 5-HT levels influence the functional 5-HT pathways observed in osteoclasts?

Text mining of the figure suggests these Homo sapiens genes: CREB3L2, TPH1, CREB3L1, HTR1B, CREM, CREB3L3, CREB1, CREB5, CREB3, ATF1, ATF2, LRP5, CREB3L4
